Reaction: Clotrimazole + CYP124 <-> Enzyme-ligand complex (SABIO-RK)

Mycobacterium tuberculosis: methyl-branched lipid omega-hydroxylase (EC 1.14.15.14), cyp124 (P9WPP3). Source: Biochemical and structural characterization of CYP124: a methyl-branched lipid omega-hydroxylase from Mycobacterium tuberculosis (PMID 19933331).
  CYP124 + Clotrimazole => Enzyme-ligand complex